Globoside NeuGc-GalGb4Cer (t18:0)

SwissLipids class SLM:000758255.
Synonyms: NeuGc-(2->3)-beta-D-Gal-(1->3)-beta-D-GalNAc-(1->3)-alpha-D-Gal-(1->4)-beta-D-Gal-(1->4)-beta-D-Glc-(1<->1')-ceramide(t18:0)
Parent class: Globoside NeuGc-GalGb4Cer
Formula: C62H107N3O38R
SMILES: [C@H]([C@@H]([C@@H](CCCCCCCCCCCCCC)O)O)(NC(=O)*)CO[C@@H]1O[C@@H]([C@@H](O[C@@H]2O[C@@H]([C@H](O[C@@H]3[C@@H]([C@@H](O[C@H]4[C@@H]([C@H]([C@@H](O)[C@H](O4)CO)O[C@@H]5O[C@@H]([C@H](O)[C@@H]([C@H]5O)O[C@]6(O[C@]([C@@H]([C@H](C6)O)NC(CO)=O)([C@@H]([C@H](O)CO)O)[H])C([O-])=O)CO)NC(C)=O)[C@H]([C@H](O3)CO)O)O)[C@@H]([C@H]2O)O)CO)[C@@H]([C@H]1O)O)CO
ChEBI: CHEBI:141172
Lipid structures in the class: 85